MNXR130072: aldose reductase

Reaction: 2,4,6-Trimethylbenzoyl methanol (MNXM165606) + NADP(+) (MNXM5) = H(+) (MNXM1) + 2,4,6-trimethylphenylglyoxal (MNXM34488) + NADPH (MNXM738702)
Mass and charge balanced.
Compounds:
- 2,4,6-Trimethylbenzoyl methanol (MNXM165606; sabiorkM:25913), C11H14O2, charge 0, SMILES CC1=CC(C)=C(C(=O)CO)C(C)=C1
- NADP(+) (MNXM5; chebi:58349), C21H25N7O17P3, charge -3, SMILES NC(=O)C1=CC=C[N+]([C@@H]2O[C@H](COP(=O)([O-])OP(=O)([O-])OC[C@H]3O[C@@H](N4C=NC5=C4N=CN=C5N)[C@H](OP(=O)([O-])[O-])[C@@H]3O)[C@@H](O)[C@H]2O)=C1
- H(+) (MNXM1; mnx:PROTON), H, charge 1, SMILES [H+]
- 2,4,6-trimethylphenylglyoxal (MNXM34488; metacycM:CPD0-1061), C11H12O2, charge 0, SMILES CC1=CC(C)=C(C(=O)C=O)C(C)=C1
- NADPH (MNXM738702; chebi:57783), C21H26N7O17P3, charge -4, SMILES NC(=O)C1=CN([C@@H]2O[C@H](COP(=O)([O-])OP(=O)([O-])OC[C@H]3O[C@@H](N4C=NC5=C4N=CN=C5N)[C@H](OP(=O)([O-])[O-])[C@@H]3O)[C@@H](O)[C@H]2O)C=CC1
EC numbers: 1.1.1.21 (aldose reductase)

The same reaction in each source database:
- SABIO-RK 10820: H+ + NADPH + 2,4,6-Trimethylphenylglyoxal = NADP+ + 2,4,6-Trimethylbenzoyl methanol
